Pathway: protein ubiquitination
Organism: Eremothecium gossypii (strain ATCC 10895 / CBS 109.51 / FGSC 9923 / NRRL Y-1056) (Yeast) (Ashbya gossypii)

Class: Protein modification

Member: E3 ubiquitin-protein ligase BRE1, gene BRE1 (AER074W), UniProt Q757D9, EC 2.3.2.27
  S-ubiquitinyl-[E2 ubiquitin-conjugating enzyme]-L-cysteine + [acceptor protein]-L-lysine = [E2 ubiquitin-conjugating enzyme]-L-cysteine + N(6)-ubiquitinyl-[acceptor protein]-L-lysine.
  Location: Nucleus
Member: ERAD-associated E3 ubiquitin-protein ligase HRD1, gene HRD1 (ACL019C), UniProt Q75CC8, EC 2.3.2.27
  S-ubiquitinyl-[E2 ubiquitin-conjugating enzyme]-L-cysteine + [acceptor protein]-L-lysine = [E2 ubiquitin-conjugating enzyme]-L-cysteine + N(6)-ubiquitinyl-[acceptor protein]-L-lysine.
  Location: Endoplasmic reticulum membrane; Multi-pass membrane protein
  Function: E3 ubiquitin-protein ligase which accepts ubiquitin specifically from endoplasmic reticulum-associated E2 ligases, and transfers it to substrates promoting their degradation. Mediates the degradation of endoplasmic reticulum proteins (ERQC), also called ER-associated degradation (ERAD). Component of the HRD1 ubiquitin ligase complex, which is part of the ERAD-L and ERAD-M pathways responsible for the rapid degradation of soluble lumenal and membrane proteins with misfolded lumenal domains (ERAD-L), or ER-membrane proteins with misfolded transmembrane domains (ERAD-M) (By similarity).
Member: Ubiquitin-conjugating enzyme E2 enzyme activator PEX22, gene PEX22 (ADR410C), UniProt Q758W8
  Location: Peroxisome membrane; Single-pass membrane protein; Cytoplasmic side
  Function: Assists in the ubiquitination of peroxisomal proteins by anchoring ubiquitin-conjugating enzyme E2 PEX4 to the peroxisomal membrane. Also stimulates PEX4 enzymatic activity.
  Evidence for the pathway: by similarity
Member: Postreplication repair E3 ubiquitin-protein ligase RAD18, gene RAD18 (AAR049C), UniProt Q75EN0, EC 2.3.2.27
  S-ubiquitinyl-[E2 ubiquitin-conjugating enzyme]-L-cysteine + [acceptor protein]-L-lysine = [E2 ubiquitin-conjugating enzyme]-L-cysteine + N(6)-ubiquitinyl-[acceptor protein]-L-lysine.
  Location: Nucleus
  Evidence for the pathway: by similarity
Member: DNA-dependent ATPase/E3 ubiquitin-protein ligase RAD5, gene RAD5 (AFR220W), UniProt Q753V5, EC 2.3.2.27, 3.6.4.-
  S-ubiquitinyl-[E2 ubiquitin-conjugating enzyme]-L-cysteine + [acceptor protein]-L-lysine = [E2 ubiquitin-conjugating enzyme]-L-cysteine + N(6)-ubiquitinyl-[acceptor protein]-L-lysine.
  ATP + H2O => ADP + phosphate + H(+) [RHEA:13065]
  Cofactors: Mg(2+), Mn(2+), Ca(2+)
  Location: Nucleus. Chromosome
  Evidence for the pathway: by similarity
Member: Probable E3 ubiquitin-protein ligase TOM1, gene TOM1 (AER304C), UniProt Q756G2, EC 2.3.2.26
  S-ubiquitinyl-[E2 ubiquitin-conjugating enzyme]-L-cysteine + [acceptor protein]-L-lysine = [E2 ubiquitin-conjugating enzyme]-L-cysteine + N(6)-ubiquitinyl-[acceptor protein]-L-lysine.
  Location: Nucleus, nucleolus
  Function: Probable ubiquitin ligase protein, which may be involved in mRNA export. E3 ubiquitin ligase proteins mediate ubiquitination and subsequent proteasomal degradation of target proteins. Participates in mRNA export from the nucleus by regulating the transport of hnRNP proteins.
Member: Ubiquitin-conjugating enzyme E2 2, gene UBC2 (AAR156C), UniProt Q75EB8, EC 2.3.2.23
  S-ubiquitinyl-[E1 ubiquitin-activating enzyme]-L-cysteine + [E2 ubiquitin-conjugating enzyme]-L-cysteine = [E1 ubiquitin-activating enzyme]-L-cysteine + S-ubiquitinyl-[E2 ubiquitin-conjugating enzyme]-L-cysteine.
  Location: Cytoplasm. Nucleus
  Function: E2 ubiquitin-conjugating enzyme that accepts ubiquitin from the ubiquitin-activating enzyme E1 and transfers it to a E3 ubiquitin-protein ligase. Plays a role in transcription regulation by catalyzing the monoubiquitination of histone H2B to form H2BK123ub1. H2BK123ub1 gives a specific tag for epigenetic transcriptional activation and is also a prerequisite for H3K4me and H3K79me formation. Together with the E3 enzyme RAD18, monoubiquitinates PCNA to promote two parallel branches of the DNA damage tolerance (DDT) pathway (also known as the post-replication repair (PRR) pathway) that bypasses replication-blocking lesions without removing them; PCNA monoubiquitination promotes the translesion synthesis (TLS) pathway and leads to the recruitment of translesion polymerases for lesion bypass, whereas further PCNA polyubiquitination promotes template-switching (TS) to the newly synthesized sister chromatid for synthesis past the lesion. Also involved in the N-end rule-dependent protein degradation and in sporulation (By similarity).
  Evidence for the pathway: by sequence model
Member: Ubiquitin-conjugating enzyme E2 6, gene UBC6 (AGR372W), UniProt Q74Z34, EC 2.3.2.23
  S-ubiquitinyl-[E1 ubiquitin-activating enzyme]-L-cysteine + [E2 ubiquitin-conjugating enzyme]-L-cysteine = [E1 ubiquitin-activating enzyme]-L-cysteine + S-ubiquitinyl-[E2 ubiquitin-conjugating enzyme]-L-cysteine.
  Location: Endoplasmic reticulum membrane
  Function: Catalyzes the covalent attachment of ubiquitin to other proteins. Functions in degradation of misfolded or regulated proteins localized in the endoplasmic reticulum (ER) lumen or membrane via the ubiquitin-proteasome system. Cognate E2 conjugating enzyme for the DOA10 ubiquitin ligase complex, which is part of the ERAD-C pathway responsible for the rapid degradation of membrane proteins with misfolded cytoplasmic domains.
  Evidence for the pathway: by sequence model
